EC 4.4.1.9, L-3-cyanoalanine synthase (SABIO-RK enzyme)
Other names: L-cysteine hydrogen-sulfide-lyase (adding hydrogen cyanide; L-3-cyanoalanine-forming); beta-cyanoalanine synthase; beta-cyanoalanine synthetase; beta-cyano-L-alanine synthase; L-cysteine hydrogen-sulfide-lyase (adding HCN)
Class: Lyases > Carbon-sulfur lyases > Carbon-sulfur lyases

Reactions measured:
- Cysteine + Cyanide <-> Hydrogen sulfide + 3-Cyano-L-alanine
- L-Cysteine + Cyanide <-> 3-Cyano-L-alanine + Sulfide
- L-Cysteine + Cyanide <-> Hydrogen sulfide + 3-Cyano-L-alanine
- O-Acetyl-L-serine + Cyanide <-> Acetate + 3-Cyano-L-alanine